a holo-PCP domain within [AprL NRPS] (cpd48610) in ModelSEED biochemistry

formula C14H26N3O8PR2S, charge 0; SMILES *[NH2+][C@@H](COP(=O)([O-])OCC(C)(C)[C@@H](O)C(=O)NCCC(=O)NCCS)C(*)=O

MetaCyc AprL-PCP-Domain

Formed in:
- apratoxin intermediate-[PCP domain within AprL NRPS] <=> apratoxin A + a holo-PCP domain within [AprL NRPS] (rxn58256)
Consumed in:
- ATP + L-Proline + a holo-PCP domain within [AprL NRPS] <=> PPi + AMP + L-prolyl-[PCP domain within AprLK NRPS] (rxn58270)